Enzyme: Transferred to 1.14.14.176
EC 1.14.99.37
Class: Oxidoreductases > Acting on paired donors, with incorporation or reduction of molecular oxygen > Miscellaneous

## Comment
  Transferred entry: taxadiene 5alpha-hydroxylase. Now EC 1.14.14.176, taxadiene 5alpha-hydroxylase

## History
  EC 1.14.99.37 created 2002, deleted 2020
